YNCK0011C (SGD:S000006760)
Organism: Saccharomyces cerevisiae S288C
Type: Gene Ontology causal activity model

Annotated activities:
- YNCK0011C acts in translational elongation [curator inference: PMID 9023104]
- YNCK0011C has triplet codon-amino acid adaptor activity [match to sequence model: PMID 9023104]
Other statements:
- YNCK0011C (located in cytosol) [curator inference: PMID 9023104]